Organism: Salmonella typhimurium (strain LT2 / SGSC1412 / ATCC 700720)

Sub-pathway: 1-deoxy-D-xylulose 5-phosphate from D-glyceraldehyde 3-phosphate and pyruvate
Step 1 of 1: 1-deoxy-D-xylulose-5-phosphate synthase, gene dxs (STM0422), UniProt Q8ZRD1, EC 2.2.1.7
  D-glyceraldehyde 3-phosphate + pyruvate + H(+) = 1-deoxy-D-xylulose 5-phosphate + CO2 [RHEA:12605]
  Cofactors: Mg(2+), thiamine diphosphate
  Evidence for the pathway: by sequence model

Pathway: 1-deoxy-D-xylulose 5-phosphate biosynthesis (metabolic intermediate biosynthesis) in Salmonella typhimurium (strain LT2 / SGSC1412 / ATCC 700720).
